Cholesterol-dependent transcriptome remodeling reveals new insight into the contribution of cholesterol to Mycobacterium tuberculosis pathogenesis
Cholesterol-dependent transcriptome remodeling reveals new insight into the contribution of cholesterol to Mycobacterium tuberculosis pathogenesis. Jakub Pawełczyk, et al. Sci Rep. 2021;11:12396. PMC8196197, F4

Transcriptional response of Mtb intermediary metabolism in channeling cholesterol degradation metabolites when cholesterol is utilized as a sole carbon source. DGE analysis of the main pathways of acetyl-CoA, propionyl-CoA, and pyruvate amelioration in Mtb and ∆prpR mutant. The two datasets represent DGE analysis comparing growth in glycerol vs cholesterol of the Mtb wild-type strain (W) and ΔprpR mutant (∆). Transcriptional changes that were not cholesterol-specific (were present also in standard 7H9/10% OADC medium) were excluded from the analysis. See the color key for log2FC values. TCA tricarboxylic acid cycle, GC glyoxylate cycle, MCC methylcitrate cycle, MMP methylmalonyl pathway. Up-regulated and down-regulated pathways are shown in red and blue, respectively.
